EC 2.1.1.376: glycine betaine--corrinoid protein Co-methyltransferase

Other names: glycine betaine methyltransferase
Class: Transferases (EC 2.-.-.-) > Transferring one-carbon groups (EC 2.1.-.-) > Methyltransferases (EC 2.1.1.-)
Reaction catalysed:
- Co(I)-[glycine betaine-specific corrinoid protein] + glycine betaine + H(+) = methyl-Co(III)-[glycine betaine-specific corrinoid protein] + N,N-dimethylglycine
Rhea reactions: Co(I)-[glycine betaine-specific corrinoid protein] + glycine betaine + H(+) = methyl-Co(III)-[glycine betaine-specific corrinoid protein] + N,N-dimethylglycine (RHEA:65996)
Comments:
- The enzyme, which catalyzes the transfer of a methyl group from glycine betaine to a glycine betaine-specific corrinoid protein (MtgC), is involved in methanogenesis from glycine betaine in some methanogenic archaea, and in glycine betaine degradation in some bacteria.
- Unlike similar enzymes involved in methanogenesis from methylated C1 compounds, this enzyme does not contain the unusual amino acid L-pyrrolysine.

Swiss-Prot proteins (1 in 1 organisms):
- Desulfitobacterium hafniense (strain Y51): mtgB (Q24SP7)
